Biomass and maintenance functions in Shigella flexneri 5 str. 8401
Subsystem of iSFV_1184, a genome-scale metabolic model of Shigella flexneri 5 str. 8401. It holds 4 reactions and 2 genes.

reaction | equation | compartment | EC | gene rule | PMID
BIOMASS_Ec_iJO1366_WT_53p95M: E. coli biomass objective function (iJO1366) - WT - with 53.95 GAM estimate | 0.000223 10-Formyltetrahydrofolate [cytosol] + 0.000223 2-Demethylmenaquinol 8 [cytosol] + 2.5e-05 [2Fe-2S] iron-sulfur cluster [cytosol] + 0.000248 [4Fe-4S] iron-sulfur cluster [cytosol] + 0.000223 5-Methyltetrahydrofolate [cytosol] + 0.000279 Acetyl-CoA [cytosol] + 0.000223 Adenosylcobalamin [cytosol] + 0.499149 L-Alanine [cytosol] + 0.000223 S-Adenosyl-L-methionine [cytosol] + 0.28742 L-Arginine [cytosol] + 0.234232 L-Asparagine [cytosol] + 0.234232 L-Aspartate [cytosol] + 54.12 ATP [cytosol] + 0.000116 Bis-molybdopterin guanine dinucleotide [cytosol] + 2e-06 Biotin [cytosol] + 0.004952 Calcium [cytosol] + 0.000223 Chorismate [cytosol] + 0.004952 Chloride [cytosol] + 0.002944 Cardiolipin (tetrahexadecanoyl, n-C16:0) [periplasm] + 0.00229 Cardiolipin (tetrahexadec-9-enoyl, n-C16:1) [periplasm] + 0.00118 Cardiolipin (tetraoctadec-11-enoyl, n-C18:1) [periplasm] + 0.000168 Coenzyme A [cytosol] + 2.4e-05 Co2+ [cytosol] + 0.008151 Core oligosaccharide lipid A [extracellular space] + 0.129799 CTP [cytosol] + 0.000674 Copper [cytosol] + 0.088988 L-Cysteine [cytosol] + 0.024805 DATP [cytosol] + 0.025612 DCTP [cytosol] + 0.025612 DGTP [cytosol] + 0.024805 DTTP [cytosol] + 0.000223 Enterochelin [cytosol] + 0.000223 Flavin adenine dinucleotide oxidized [cytosol] + 0.006388 Fe2+ [cytosol] + 0.007428 Iron (Fe3+) [cytosol] + 0.255712 L-Glutamine [cytosol] + 0.255712 L-Glutamate [cytosol] + 0.595297 Glycine [cytosol] + 0.154187 Glycogen [cytosol] + 0.000223 Reduced glutathione [cytosol] + 0.209121 GTP [cytosol] + 48.7529 H2O [cytosol] + 0.000223 Heme O [cytosol] + 0.092056 L-Histidine [cytosol] + 0.282306 L-Isoleucine [cytosol] + 0.18569 Potassium [cytosol] + 0.437778 L-Leucine [cytosol] + 3e-06 Lipoate (protein bound) [cytosol] + 0.333448 L-Lysine [cytosol] + 3.1e-05 Malonyl CoA [cytosol] + 0.149336 L-Methionine [cytosol] + 0.008253 Magnesium [cytosol] + 0.000223 5,10-Methylenetetrahydrofolate [cytosol] + 0.000658 Manganese [cytosol] + 7e-06 Molybdate [cytosol] + 7e-06 Molybdopterin cytosine dinucleotide [cytosol] + 7e-06 Molybdopterin guanine dinucleotide [cytosol] + 0.000223 Menaquinol 8 [cytosol] + 0.001345 Two linked disacharide tripeptide murein units (uncrosslinked, middle of chain) [periplasm] + 0.000605 Two disacharide linked murein units, tripeptide crosslinked tetrapeptide (A2pm->D-ala) (middle of chain) [periplasm] + 0.005381 Two linked disacharide tetrapeptide murein units (uncrosslinked, middle of chain) [periplasm] + 0.005448 Two disacharide linked murein units, tetrapeptide corsslinked tetrapeptide (A2pm->D-ala) (middle of chain) [periplasm] + 0.000673 Three disacharide linked murein units (tetrapeptide crosslinked tetrapeptide (A2pm->D-ala) & tetrapeptide corsslinked tetrapeptide (A2pm->D-ala)) (middle of chain) [periplasm] + 0.001787 Nicotinamide adenine dinucleotide [cytosol] + 4.5e-05 Nicotinamide adenine dinucleotide - reduced [cytosol] + 0.000112 Nicotinamide adenine dinucleotide phosphate [cytosol] + 0.000335 Nicotinamide adenine dinucleotide phosphate - reduced [cytosol] + 0.012379 Ammonium [cytosol] + 0.000307 Nickel [cytosol] + 0.012366 Phosphatidylethanolamine (dihexadecanoyl, n-C16:0) [cytosol] + 0.031798 Phosphatidylethanolamine (dihexadecanoyl, n-C16:0) [periplasm] + 0.009618 Phosphatidylethanolamine (dihexadec-9enoyl, n-C16:1) [cytosol] + 0.024732 Phosphatidylethanolamine (dihexadec-9enoyl, n-C16:1) [periplasm] + 0.004957 Phosphatidylethanolamine (dioctadec-11-enoyl, n-C18:1) [cytosol] + 0.012747 Phosphatidylethanolamine (dioctadec-11-enoyl, n-C18:1) [periplasm] + 0.005707 Phosphatidylglycerol (dihexadecanoyl, n-C16:0) [cytosol] + 0.004892 Phosphatidylglycerol (dihexadecanoyl, n-C16:0) [periplasm] + 0.004439 Phosphatidylglycerol (dihexadec-9-enoyl, n-C16:1) [cytosol] + 0.003805 Phosphatidylglycerol (dihexadec-9-enoyl, n-C16:1) [periplasm] + 0.002288 Phosphatidylglycerol (dioctadec-11-enoyl, n-C18:1) [cytosol] + 0.001961 Phosphatidylglycerol (dioctadec-11-enoyl, n-C18:1) [periplasm] + 0.180021 L-Phenylalanine [cytosol] + 0.000223 Protoheme [cytosol] + 0.214798 L-Proline [cytosol] + 0.03327 Putrescine [cytosol] + 0.000223 Pyridoxal 5'-phosphate [cytosol] + 0.000223 Ubiquinol-8 [cytosol] + 0.000223 Riboflavin [cytosol] + 0.209684 L-Serine [cytosol] + 0.000223 Siroheme [cytosol] + 0.004126 Sulfate [cytosol] + 0.006744 Spermidine [cytosol] + 9.8e-05 Succinyl-CoA [cytosol] + 0.000223 5,6,7,8-Tetrahydrofolate [cytosol] + 0.000223 Thiamine diphosphate [cytosol] + 0.246506 L-Threonine [cytosol] + 0.055234 L-Tryptophan [cytosol] + 0.133993 L-Tyrosine [cytosol] + 5.5e-05 Undecaprenyl diphosphate [cytosol] + 0.140101 UTP [cytosol] + 0.411184 L-Valine [cytosol] + 0.000324 Zinc [cytosol] -> 53.95 ADP [cytosol] + 53.95 H+ [cytosol] + 53.9459 Phosphate [cytosol] + 0.749831 Diphosphate [cytosol] | several | - | - | -
BIOMASS_Ec_iJO1366_core_53p95M: E. coli biomass objective function (iJO1366) - core - with 53.95 GAM estimate | 0.000223 10-Formyltetrahydrofolate [cytosol] + 2.6e-05 [2Fe-2S] iron-sulfur cluster [cytosol] + 0.000223 2-Octaprenyl-6-hydroxyphenol [cytosol] + 0.00026 [4Fe-4S] iron-sulfur cluster [cytosol] + 0.513689 L-Alanine [cytosol] + 0.000223 S-Adenosyl-L-methionine [cytosol] + 0.295792 L-Arginine [cytosol] + 0.241055 L-Asparagine [cytosol] + 0.241055 L-Aspartate [cytosol] + 54.1248 ATP [cytosol] + 0.000122 Bis-molybdopterin guanine dinucleotide [cytosol] + 2e-06 Biotin [cytosol] + 0.005205 Calcium [cytosol] + 0.005205 Chloride [cytosol] + 0.000576 Coenzyme A [cytosol] + 2.5e-05 Co2+ [cytosol] + 0.133508 CTP [cytosol] + 0.000709 Copper [cytosol] + 0.09158 L-Cysteine [cytosol] + 0.026166 DATP [cytosol] + 0.027017 DCTP [cytosol] + 0.027017 DGTP [cytosol] + 0.026166 DTTP [cytosol] + 0.000223 Flavin adenine dinucleotide oxidized [cytosol] + 0.006715 Fe2+ [cytosol] + 0.007808 Iron (Fe3+) [cytosol] + 0.26316 L-Glutamine [cytosol] + 0.26316 L-Glutamate [cytosol] + 0.612638 Glycine [cytosol] + 0.215096 GTP [cytosol] + 48.6015 H2O [cytosol] + 0.094738 L-Histidine [cytosol] + 0.290529 L-Isoleucine [cytosol] + 0.195193 Potassium [cytosol] + 0.019456 KDO(2)-lipid IV(A) [extracellular space] + 0.450531 L-Leucine [cytosol] + 0.343161 L-Lysine [cytosol] + 0.153686 L-Methionine [cytosol] + 0.008675 Magnesium [cytosol] + 0.000223 5,10-Methylenetetrahydrofolate [cytosol] + 0.000691 Manganese [cytosol] + 7e-06 Molybdate [cytosol] + 0.013894 Two disacharide linked murein units, pentapeptide crosslinked tetrapeptide (A2pm->D-ala) (middle of chain) [periplasm] + 0.001831 Nicotinamide adenine dinucleotide [cytosol] + 0.000447 Nicotinamide adenine dinucleotide phosphate [cytosol] + 0.013013 Ammonium [cytosol] + 0.000323 Nickel [cytosol] + 0.017868 Phosphatidylethanolamine (dihexadecanoyl, n-C16:0) [cytosol] + 0.045946 Phosphatidylethanolamine (dihexadecanoyl, n-C16:0) [periplasm] + 0.054154 Phosphatidylethanolamine (dihexadec-9enoyl, n-C16:1) [cytosol] + 0.02106 Phosphatidylethanolamine (dihexadec-9enoyl, n-C16:1) [periplasm] + 0.185265 L-Phenylalanine [cytosol] + 0.000223 Protoheme [cytosol] + 0.221055 L-Proline [cytosol] + 0.000223 Pyridoxal 5'-phosphate [cytosol] + 0.000223 Riboflavin [cytosol] + 0.215792 L-Serine [cytosol] + 0.000223 Siroheme [cytosol] + 0.004338 Sulfate [cytosol] + 0.000223 5,6,7,8-Tetrahydrofolate [cytosol] + 0.000223 Thiamine diphosphate [cytosol] + 0.253687 L-Threonine [cytosol] + 0.056843 L-Tryptophan [cytosol] + 0.137896 L-Tyrosine [cytosol] + 5.5e-05 Undecaprenyl diphosphate [cytosol] + 0.144104 UTP [cytosol] + 0.423162 L-Valine [cytosol] + 0.000341 Zinc [cytosol] -> 53.95 ADP [cytosol] + 53.95 H+ [cytosol] + 53.9457 Phosphate [cytosol] + 0.773903 Diphosphate [cytosol] | several | - | - | -
ATPM: ATP maintenance requirement | ATP + H2O -> ADP + H+ + Phosphate | cytosol | 3.6.1.5, 3.6.3.34, 3.6.3.20, 3.6.3.53, 3.6.3.8, 3.6.3.32, 3.6.4.12, 3.6.3.48, 3.6.3.40, 3.6.3.9, 3.6.3.23, 3.6.3.22, 3.6.3.54, 3.6.3.1, 3.6.1.8, 3.6.3.29, 3.6.3.17, 3.6.3.50, 3.6.3.39, 3.6.3.19, 3.6.3.4, 3.6.3.35, 3.6.3.16, 3.6.4.4, 3.6.3.37, 3.6.4.8, 3.6.3.31, 3.6.3.6, 3.6.4.5, 3.6.3.52, 3.6.3.2, 3.6.3.14, 3.6.3.51, 3.6.3.25, 3.6.3.38, 3.6.3.33, 3.6.3.43, 3.6.4.10, 3.6.4.13, 3.6.3.3, 3.6.3.10, 3.6.3.24, 3.6.3.44, 3.6.3.15, 3.6.3.5, 3.6.1.3, 3.6.1.15, 3.6.4.2, 3.6.4.3, 3.6.3.42, 3.6.3.11, 3.6.3.28, 3.6.3.30, 3.6.4.1, 3.6.4.11, 3.6.3.47, 3.6.4.6, 3.6.3.36, 3.6.3.21, 3.6.3.12, 3.6.3.18, 3.6.3.26, 3.6.3.27, 3.6.3.7, 3.6.4.9, 3.6.4.7, 3.6.3.46, 3.6.3.41, 3.6.3.49 | - | -
NTP1: Nucleoside-triphosphatase (ATP) | ATP + H2O -> ADP + H+ + Phosphate | cytosol | 3.6.1.5, 3.6.3.34, 3.6.3.20, 3.6.3.53, 3.6.3.8, 3.6.3.32, 3.6.4.12, 3.6.3.48, 3.6.3.40, 3.6.3.9, 3.6.3.23, 3.6.3.22, 3.6.3.54, 3.6.3.1, 3.6.1.8, 3.6.3.29, 3.6.3.17, 3.6.3.50, 3.6.3.39, 3.6.3.19, 3.6.3.4, 3.6.3.35, 3.6.3.16, 3.6.4.4, 3.6.3.37, 3.6.4.8, 3.6.3.31, 3.6.3.6, 3.6.4.5, 3.6.3.52, 3.6.3.2, 3.6.3.14, 3.6.3.51, 3.6.3.25, 3.6.3.38, 3.6.3.33, 3.6.3.43, 3.6.4.10, 3.6.4.13, 3.6.3.3, 3.6.3.10, 3.6.3.24, 3.6.3.44, 3.6.3.15, 3.6.3.5, 3.6.1.3, 3.6.1.15, 3.6.4.2, 3.6.4.3, 3.6.3.42, 3.6.3.11, 3.6.3.28, 3.6.3.30, 3.6.4.1, 3.6.4.11, 3.6.3.47, 3.6.4.6, 3.6.3.36, 3.6.3.21, 3.6.3.12, 3.6.3.18, 3.6.3.26, 3.6.3.27, 3.6.3.7, 3.6.4.9, 3.6.4.7, 3.6.3.46, 3.6.3.41, 3.6.3.49 | ybeW [SFV_0676] or yjeQ [SFV_4318] | -